Schematic diagram of the four shRNAs designed to target the Ugcg gene in mESCs
The roles of glycosphingolipids in the proliferation and neural differentiation of mouse embryonic stem cells. Ji-Ung Jung, et al. Exp Mol Med. 2009 Dec 31;41(12):935-945. PMC2802688, F1

Schematic diagram of the four shRNAs designed to target the Ugcg gene in mESCs. (A) Biosynthetic pathway of glucosylceramide-based glycosphingolipids and gangliosides. Glucosylceramide synthase is the enzyme in the biosynthetic first step for the synthesis of most gangliosides and glycosphingolipids. (B) shRNAs vector. Four shRNAs (cloned 1-4) designed to inhibit expression of the mouse Ugcg gene (UDP-glucose ceramide glucosyltransferase; GenBank. Accession No. NM_011673, SuperArray Bioscience Corp., Frederick, MD).

Automatic matches of the figure's words to Homo sapiens gene names (unchecked): SPINK1, UGCG, ST8SIA4
